Possible Homo sapiens genes, matched automatically to the figure's text: TRIM15, IRF3, IRF7

Caption: A summary of the Toll like receptors (TLR) and RIG-I like receptor (RLR) pathway genes based on upregulated genes shown in and excluding the downregulated genes shown in and . Pathway A shows the RLR signaling pathway, while Pathway B shows the TLR signaling pathway.
Paper: De Novo Transcriptome Analysis Shows That SAV-3 Infection Upregulates Pattern Recognition Receptors of the Endosomal Toll-Like and RIG-I-Like Receptor Signaling Pathways in Macrophage/Dendritic Like TO-Cells. Cheng Xu, et al. Viruses. 2016 Apr;8(4):114. PMC4848607, F2
Pathway figure: Summary of the Toll like receptors (TLR) and RIG-I like receptor (RLR) pathway genes based on upregulated genes shown in  and  excluding the downregulated genes shown in  and
